streptolysin S biosynthetic gene cluster from Streptococcus pyogenes M1 GAS (MIBiG BGC0000566)

Organism: Streptococcus pyogenes M1 GAS (NCBI taxon 160490)
Biosynthetic class: ribosomal, RiPP (RiPP type LAP; peptidases sagE; precursor peptide sagA, core CCCCCTTCCFSIATGSGNSQGGSGSYTPGK)
Locus: AE004092.2, positions 598677-606966. Evidence linking the locus to the compound: Knock-out studies; Enzymatic assays; Heterologous expression
Annotation: completeness complete, quality questionable.

Compounds
- streptolysin S: bioactivity: cytotoxic

Genes, in cluster order
- sagA (SPy_0738, AAK33684.1; 53 aa, + strand): RiPP precursor peptide. role: precursor biosynthesis (shown by knock-out; heterologous expression; activity assay); domains TIGR03602
- sagB (SPy_0739, AAK33685.1; 316 aa, + strand): Dehydrogenase. role: tailoring (shown by heterologous expression; activity assay); domains PF00881
- sagC (SPy_0740, AAK33686.1; 352 aa, + strand): Cyclodehydratase partner. role: tailoring (shown by heterologous expression; activity assay); domains Cytolysin_C_RRE, TIGR03603
- sagD (SPy_0741, AAK33687.1; 452 aa, + strand): Cyclodehydratase. role: tailoring (shown by heterologous expression; activity assay); domains YcaO, TIGR03604
- sagE (SPy_0742, AAK33688.1; 223 aa, + strand): Putative protease. role: activation / processing; domains Abi
- SPy_0743 (AAK33689.1; 227 aa, + strand): hypothetical protein
- sagG (SPy_0744, AAK33690.1; 307 aa, + strand): ABC transporter . role: transport
- sagH (SPy_0745, AAK33691.1; 375 aa, + strand): ABC transporter . role: transport
- sagI (SPy_0746, AAK33692.1; 372 aa, + strand): ABC transporter . role: transport

References: PMID 10858242, PMID 15819624, PMID 18375757, PMID 19286651, PMID 21822292, PMID 22001374